Phenethyl acetate
KEGG compound C12303
Also called: 2-Phenylethyl acetate

Properties:
* Formula: C10H12O2
* Exact mass: 164.0837
* Mol weight: 164.20

Cross-references:
* CAS: 103-45-7
* PubChem: 582694
* KNApSAcK: C00035015
* NIKKAJI: J4.021E
